Organism: Serratia proteamaculans (strain 568)

Sub-pathway: 2-hydroxy-3-oxobutyl phosphate from D-ribulose 5-phosphate
Step 1 of 1: 3,4-dihydroxy-2-butanone 4-phosphate synthase, gene ribB (Spro_4286), UniProt A8GJU0, EC 4.1.99.12
  D-ribulose 5-phosphate = (2S)-2-hydroxy-3-oxobutyl phosphate + formate + H(+) [RHEA:18457]
  Cofactors: Mg(2+), Mn(2+)
  Function: Catalyzes the conversion of D-ribulose 5-phosphate to formate and 3,4-dihydroxy-2-butanone 4-phosphate.
  Evidence for the pathway: by sequence model

Sub-pathway: riboflavin from 2-hydroxy-3-oxobutyl phosphate and 5-amino-6-(D-ribitylamino)uracil
Step 1 of 2: 6,7-dimethyl-8-ribityllumazine synthase, gene ribH (Spro_1073), UniProt A8GAN7, EC 2.5.1.78
  (2S)-2-hydroxy-3-oxobutyl phosphate + 5-amino-6-(D-ribitylamino)uracil = 6,7-dimethyl-8-(1-D-ribityl)lumazine + phosphate + 2 H2O + H(+) [RHEA:26152]
  Function: Catalyzes the formation of 6,7-dimethyl-8-ribityllumazine by condensation of 5-amino-6-(D-ribitylamino)uracil with 3,4-dihydroxy-2-butanone 4-phosphate. This is the penultimate step in the biosynthesis of riboflavin.
  Evidence for the pathway: by sequence model

Pathway: riboflavin biosynthesis (cofactor biosynthesis) in Serratia proteamaculans (strain 568).
